RHEA:70003: 6-oxocampestanol + reduced [NADPH--hemoprotein reductase] + O2 = cathasterone + oxidized [NADPH--hemoprotein reductase] + H2O + H(+)

Left side:
- 6-oxocampestanol: CHEBI:20747; formula C28H48O2, charge 0; SMILES CC(C)[C@H](C)CC[C@@H](C)[C@H]1CC[C@H]2[C@@H]3CC(=O)[C@H]4C[C@@H](O)CC[C@]4(C)[C@H]3CC[C@]12C
- reduced [NADPH--hemoprotein reductase]: GENERIC:11964; reactive part FMNH2 (CHEBI:57618)
- O2 [dioxygen]: CHEBI:15379; formula O2, charge 0; SMILES O=O
Right side:
- cathasterone: CHEBI:23057; formula C28H48O3, charge 0; SMILES CC(C)[C@H](C)C[C@H](O)[C@@H](C)[C@H]1CC[C@H]2[C@@H]3CC(=O)[C@H]4C[C@@H](O)CC[C@]4(C)[C@H]3CC[C@]12C
- oxidized [NADPH--hemoprotein reductase]: GENERIC:11965; reactive part FMN (CHEBI:58210)
- H2O [water]: CHEBI:15377; formula H2O, charge 0; SMILES O
- H(+) [hydron]: CHEBI:15378; formula H, charge 1; SMILES [H+]
Reaction SMILES (left to right): [H][C@@]12CC(=O)[C@@]3([H])C[C@@H](O)CC[C@]3(C)[C@@]1([H])CC[C@@]1(C)[C@@]2([H])CC[C@]1([H])[C@H](C)CC[C@@H](C)C(C)C.CC1=C(C)C=C2C(=C1)NC1=C(NC(=O)NC1=O)N2C[C@H](O)[C@H](O)[C@H](O)COP(=O)([O-])[O-].O=O>>[H][C@@]12CC(=O)[C@@]3([H])C[C@@H](O)CC[C@]3(C)[C@@]1([H])CC[C@@]1(C)[C@@]2([H])CC[C@]1([H])[C@H](C)[C@@H](O)C[C@@H](C)C(C)C.CC1=C(C)C=C2C(=C1)/N=C1/C(=O)[N-]C(=O)N=C1N2C[C@H](O)[C@H](O)[C@H](O)COP(=O)([O-])[O-].[H]O[H].[H+]
Status: approved, chemically balanced.
Gene Ontology function: GO:0160191 steroid 22S-hydroxylase activity
Cross-references: MetaCyc RXN-715
Specific form of: a C28-steroid + reduced [NADPH--hemoprotein reductase] + O2 = a (22S)-22-hydroxy C28-steroid + oxidized [NADPH--hemoprotein reductase] + H2O + H(+) (RHEA:70063)

Enzymes curated in Swiss-Prot (1 proteins, 1 organisms):
- Arabidopsis thaliana (Mouse-ear cress): CYP90B1, Steroid (22S)-hydroxylase (O64989; physiological direction left-to-right; experimental; PMID:16460510, PMID:9490746)

Literature: PMID:10724179
